MNXR183505: reaction in the MetaNetX namespace

Reaction: S-adenosyl-L-homocysteine + 3-[(2-aminoethyl)sulfanyl]-6-methyl-7-oxo-1-azabicyclo[3.2.0]heptane-2-carboxylic acid + H(+) = S-adenosyl-L-methionine + (5S)-3-(2-Aminoethylsulfanyl)-7-oxo-1-azabicyclo[3.2.0]heptane-2-carboxylic acid
Mass and charge balanced.

The same reaction in each source database:
- ModelSEED rxn40468: S-Adenosyl-L-methionine + C20817 = S-Adenosyl-homocysteine + H+ + C20818
